Curated chemical-gene interactions, Comparative Toxicogenomics Database
Organism: Aedes aegypti

The compound results in increased activity of protein:
- DOP1 (PMID 22292096)

Compound: SK&F 81297 (MeSH C067113)
